Regulated entity: Cell_migration
Type: phenotype
Organism: Homo sapiens
Identifier: SIGNOR-PH38

Curated causal relations that act on it:
- A11/b1 integrin (complex: ITGB1, ITGA11) up-regulates Cell_migration (phenotype) (indirect).
  Evidence (PMID 11518510; Mus musculus, C2C12 cell): In addition, alpha11beta1 mediated contraction of fibrillar collagen gels in a manner similar to alpha2beta1, and supported migration on collagen I in response to chemotactic stimuli. Our data support a role for alpha11beta1 as a receptor for interstitial collagens on mesenchymally derived cells and suggest a multifunctional role of alpha11beta1 in the recognition and organization of interstitial collagen matrices during development.
- AMOTL2 (Angiomotin-like protein 2) up-regulates Cell_migration (phenotype) (indirect).
  Evidence (PMID 21937427; Homo sapiens, endothelial cell): Taking together, our data indicate that Amotl2 plays a pivotal role in polarity, migration and proliferation of angiogenic endothelial cells.
- ARHGEF6 (Rho guanine nucleotide exchange factor 6) up-regulates Cell_migration (phenotype) (indirect).
  Evidence (PMID 23776207; Homo sapiens, Hep-G2 cell): Expression of the phospho-mimicking ACAP4 mutant promotes ARF6-dependent cell migration.
- CTNNB1 (Catenin beta-1) up-regulates Cell_migration (phenotype) (indirect).
  Evidence (PMID 15480989; Homo sapiens, HuH-7 cell): These observations suggest that the Wnt/β-catenin signal transduction pathway is involved much more commonly in the molecular pathogenesis of HCC than previously recognized because FZD7 overexpression occurred early in the disease process, stabilized wild-type β-catenin levels, and contributed to enhanced tumor cell migration.
- CXCL8 (Interleukin-8) up-regulates Cell_migration (phenotype) (indirect).
  Evidence (PMID 24041156; Homo sapiens, MDA-MB-231 cell): In breast cancer cell lines, invasion is directly proportional to IL-8 expression, and overexpression or treatment with recombinant IL-8 promotes invasion.
- CXCR4 (C-X-C chemokine receptor type 4) up-regulates the activity of Cell_migration (phenotype) (indirect).
  Evidence (PMID 23647548; Homo sapiens, MDA-MB-231 cell): These data suggest that CXCR4 is a key molecule involved in the regulation of MDA-MB-231 cell migration.
- GLI2 (Transcription activator GLI2) up-regulates Cell_migration (phenotype) (indirect).
  Evidence (PMID 33125874): Inhibition of Gli1 with simultaneous increase in Gli2 promotes migration of vNSC-derived cells to demyelinated lesions
- JUN (Transcription factor Jun) up-regulates Cell_migration (phenotype) (indirect).
  Evidence (PMID 23151663; Homo sapiens): Planar cell polarity (PCP) signalling is prominently involved in the regulation of cell polarity, cell motility and morphogenetic movements, throught the activation of JUN transcription factor.
- KIFC1 (Kinesin-like protein KIFC1) up-regulates Cell_migration (phenotype) (indirect).
  Evidence (PMID 33361741; Homo sapiens): Kinesin Family Member C1 (KIFC1) Regulated by Centrosome Protein E (CENPE) Promotes Proliferation, Migration, and Epithelial-Mesenchymal Transition of Ovarian Cancer
- LRP6 (Low-density lipoprotein receptor-related protein 6) up-regulates Cell_migration (phenotype).
  Evidence (PMID 22570728; Homo sapiens, BEL-7402 cell): LRP6 enhanced both cell migration and invasion in vitro
- NPFFR2 (Neuropeptide FF receptor 2) up-regulates Cell_migration (phenotype) (indirect).
  Evidence (PMID 36497331; Homo sapiens, hepatoma cell): NPFFR2 activation by the NPFF peptide also increased cell migration in SNU739 cells.
- PXN (Paxillin) up-regulates Cell_migration (phenotype) (indirect).
  Evidence (PMID 18650496; Homo sapiens; VEGF pathway): Through the interactions of its multiple protein-protein binding modules, many of which are regulated by phosphorylation, paxillin serves as a platform for the recruitment of numerous regulatory and structural proteins that together control the dynamic changes in cell adhesion, cytoskeletal reorganization and gene expression that are necessary for cell migration and survival.
- DAB2IP (Disabled homolog 2-interacting protein) down-regulates Cell_migration (phenotype) (indirect).
  Evidence (PMID 27858941; Homo sapiens): DAB2IP inactivation promotes tumor growth and survival, development, and proliferation of CSC, and resistance to chemo- and radiotherapy. It induces EMT, increases cell migration and invasion, and counteracts pro-apoptotic signaling.
- GNAI1 (Guanine nucleotide-binding protein G(i) subunit alpha-1) down-regulates Cell_migration (phenotype).
  Evidence (PMID 23691483; Homo sapiens, SNU-387 cell): GNAI1 can signifi cantly inhibit the migration and metastasis of HCC cells.
- GNAI2 (Guanine nucleotide-binding protein G(i) subunit alpha-2) down-regulates Cell_migration (phenotype).
  Evidence (PMID 20054866; Homo sapiens, HuH-7 cell): GNAI2 can significantly inhibit HCC cell migration and invasion
- SPRY4 (Protein sprouty homolog 4) down-regulates Cell_migration (phenotype) (indirect).
  Evidence (PMID 20501643; Homo sapiens, NCI-H157 cell): Re-expression of Spry4 inhibits migration and invasion in NSCLC cells.
- TNFSF10 (Tumor necrosis factor ligand superfamily member 10) down-regulates the activity of Cell_migration (phenotype) (indirect).
  Evidence (PMID 23647548; Homo sapiens, MDA-MB-231 cell): These data indicate that the TRAIL-induced up-regulation of miR-146a down-regulates CXCR4 expression in human breast cancer cells, indicating a potential mechanism by which TRAIL suppresses tumor cell migration via alterations in the expression profile of miRNAs and CXCR4 in breast cancer cells.